Pathway: UMP biosynthesis via de novo pathway
Organism: Staphylococcus haemolyticus (strain JCSC1435)

Class: Pyrimidine metabolism

Sub-pathway: (S)-dihydroorotate from bicarbonate
Step 1 of 3: Carbamoyl phosphate synthase small chain, gene carA (SH1712), UniProt Q4L5Q4, EC 6.3.5.5
  hydrogencarbonate + L-glutamine + 2 ATP + H2O = carbamoyl phosphate + L-glutamate + 2 ADP + phosphate + 2 H(+) [RHEA:18633]
  L-glutamine + H2O = L-glutamate + NH4(+) [RHEA:15889]
  Evidence for the pathway: by sequence model
Step 1 of 3: Carbamoyl phosphate synthase large chain, gene carB (SH1711), UniProt Q4L5Q5, EC 6.3.4.16, 6.3.5.5
  hydrogencarbonate + L-glutamine + 2 ATP + H2O = carbamoyl phosphate + L-glutamate + 2 ADP + phosphate + 2 H(+) [RHEA:18633]
  hydrogencarbonate + NH4(+) + 2 ATP = carbamoyl phosphate + 2 ADP + phosphate + 2 H(+) [RHEA:18029]
  Cofactors: Mg(2+), Mn(2+)
  Evidence for the pathway: by sequence model
Step 2 of 3: Aspartate carbamoyltransferase catalytic subunit, gene pyrB (SH1714), UniProt Q4L5Q2, EC 2.1.3.2
  carbamoyl phosphate + L-aspartate = N-carbamoyl-L-aspartate + phosphate + H(+) [RHEA:20013]
  Function: Catalyzes the condensation of carbamoyl phosphate and aspartate to form carbamoyl aspartate and inorganic phosphate, the committed step in the de novo pyrimidine nucleotide biosynthesis pathway.
  Evidence for the pathway: by sequence model

Sub-pathway: UMP from orotate
Step 1 of 2: Orotate phosphoribosyltransferase, gene pyrE (SH1709), UniProt Q4L5Q7, EC 2.4.2.10
  orotidine 5'-phosphate + diphosphate = orotate + 5-phospho-alpha-D-ribose 1-diphosphate [RHEA:10380]
  Cofactors: Mg(2+)
  Function: Catalyzes the transfer of a ribosyl phosphate group from 5-phosphoribose 1-diphosphate to orotate, leading to the formation of orotidine monophosphate (OMP).
  Evidence for the pathway: by sequence model
Step 2 of 2: Orotidine 5'-phosphate decarboxylase, gene pyrF (SH1710), UniProt Q4L5Q6, EC 4.1.1.23
  orotidine 5'-phosphate + H(+) = UMP + CO2 [RHEA:11596]
  Evidence for the pathway: by sequence model
